JARID2 (Homo sapiens): relations recorded in Comparative Toxicogenomics Database
Pathway Commons computed the links between genes from records about chemicals. Many just mean that two genes share a chemical or a treatment in the cited papers.

JARID2 has its expression controlled by NOG [PMID 27188386]; PPARA [PMID 19710929]; TGFB1 [PMID 30165855].
JARID2 is affected by (-)-epigallocatechin 3-gallate [PMID 22079256]; 17beta-estradiol [PMID 30165855, 31614463]; 8-Br-cAMP [PMID 20147733]; Aflatoxin B2 alpha [PMID 30157460]; CGP 52608 [PMID 28238834]; FR900359 [PMID 37730182]; Nor-9-carboxy-delta9-THC [PMID 30521419]; S-(1,2-dichlorovinyl)-L-cysteine [PMID 33725128]; Zinc deficiency [PMID 18593933]; aflatoxin B1 [PMID 22100608, 27153756, 30157460]; all-trans-retinoic acid [PMID 22906706]; aristolochic acid A [PMID 33212167]; benzene-1,2,4-triol [PMID 17572062]; benzo[a]pyrene [PMID 19770486, 20106945, 21632981, 22316170, 30157460]; benzo[a]pyrene diol epoxide I [PMID 20382639]; benzo[e]pyrene [PMID 30157460]; bis(2-ethylhexyl) phthalate [PMID 31163220]; bisphenol A [PMID 31601247]; butan-1-ol [PMID 29432896]; caffeine [PMID 35688186]; camptothecin [PMID 33770205]; cisplatin [PMID 25270620, 33770205]; dorsomorphin [PMID 27188386]; doxorubicin [PMID 29803840]; entinostat [PMID 26272509, 27188386].
JARID2 is affected by formaldehyde [PMID 20655997, 23416264]; geraniol [PMID 27683099]; hydralazine [PMID 17183730]; hydrogen peroxide [PMID 18951874]; menadione [PMID 20044591]; methapyrilene [PMID 30157460]; methotrexate [PMID 33770205]; methyl methanesulfonate [PMID 23649840]; panobinostat [PMID 33770205]; paracetamol [PMID 29067470]; pirinixic acid [PMID 19710929]; potassium chromate [PMID 22079256]; quartz [PMID 27917503]; silicon dioxide [PMID 27917503]; valproic acid [PMID 17183730, 19136453, 21427059, 23179753, 25979313].
JARID2 is in a complex with RORA.